SQ 29548
Canis lupus familiaris, Comparative Toxicogenomics Database, MeSH C045749

Effects on cell and tissue processes:
- SQ 29548 results in decreased vasoconstriction, in Blood Vessels (PMID 2105989)
